Advances in research on biomarkers associated with acute myocardial infarction: A review
Advances in research on biomarkers associated with acute myocardial infarction: A review. Xuelan Huang, et al. Medicine (Baltimore). 2024 Apr 12;103(15):e37793. PMC11018244, F1

Metabolic pathway of cTns. The metabolic pathway of cTns consists of 3 main stages: release of cTn from cardiomyocytes, circulation of cTn in plasma, and removal of cTn from circulation. cTn = cardiac troponin.
